# Isobarbaloin
KEGG compound C17778
Also called: Aloin B

[Properties]
- Formula: C21H22O9
- Exact mass: 418.1264
- Mol weight: 418.39

[Classification]
- Lipids > PK  Polyketides > PK13 Aromatic polyketides > PK1304 Anthracenes and phenanthrenes
- Phytochemical compounds > Polyketides > Anthraquinones > Anthrone type
- Glycosides > C-glycosides

[Cross-references]
- CAS: 28371-16-6
- PubChem: 96024097
- KNApSAcK: C00036708
- NIKKAJI: J14.990J
